Dak, dihydroxyacetone kinase 2 homolog (S. cerevisiae) (Macaca mulatta)

Lipid-related gene in the LIPID MAPS Proteome Database (LMP013455). Gene ID 361730. UniProt Q4KLZ6.

Synonyms: RGD1311026;
Alternate names: bifunctional ATP-dependent dihydroxyacetone kinase/FAD-AMP lyase (cyclizing);
Map Location: 1q43
EC Number: 2.7.1.28
KEGG pathways: Carbon metabolism; Glycerolipid metabolism; Metabolic pathways; RIG-I-like receptor signaling pathway
GO function: ATP binding (IEA); FAD-AMP lyase (cyclizing) activity (IEA); glycerone kinase activity (IEA); metal ion binding (IEA); triokinase activity (IEA)
GO process: carbohydrate phosphorylation (IEA); glycerol metabolic process (IEA); regulation of innate immune response (IEA)
GO component: extracellular vesicular exosome (IEA); nucleus (IEA)
Domains: Dak kinase; DhaL domain; Dihydroxyacetone kinase